Reaction: H2O + N-Formyl-Nva-Ala-Ser <-> Formate + Nva-Ala-Ser (SABIO-RK)
MetaNetX Reaction: MNXR131980

Arabidopsis thaliana: peptide deformylase (EC 3.5.1.88), PDF1A (Q9FV53). Source: Distinctive features of the two classes of eukaryotic peptide deformylases (PMID 11733990).
  - H2O + N-Formyl-Nva-Ala-Ser => Nva-Ala-Ser + Formate; cofactor Zn2+; rate law Michaelis-Menten; recombinant; pH 7.5, 37 °C; kcat 18 ± 3 s^-1, Km(N-Formyl-Nva-Ala-Ser) 0.0094 ± 0.0023 M